Targeting the TLR9-MyD88 pathway in the regulation of adaptive immune responses
Targeting the TLR9-MyD88 pathway in the regulation of adaptive immune responses. Xiaopei Huang, et al. Expert Opin Ther Targets. ;14(8):787-796. PMC2917181, F1

CpG DNA or ODN can activate TLR9 on pDC, cDC, and B cells. Activation of pDC leads to production of mainly type I IFNs such as IFN-α and IFN-β, which then act on various cell types, including NK cells, T cells, and cDC. Activated NK cells produce IFN-γ, which in turn activates cDC. Activation of cDC promotes their maturation and function in antigen presentation, as well as production of pro-inflammatory cytokines, both of which are critical for the activation of CTL and Th1 differentiation. cDC also activate NK cells and B cells by cell–cell contact or soluble factors. Th1 differentiation can promote both CTL and Th1-biased B cell response and suppress Th2 response. CTL exhibit cytotoxic response to combat against tumor and eliminate pathogens. Th1-biased B cell response leads to enhanced production of IgG2a, which increases neutralizing antibody titers against pathogens. Th1 also suppresses Th2 response, leading to reduced levels of IgE production, and thus inhibits allergic reactions.

Text mining of the figure suggests these Homo sapiens genes: PDC, NELFCD, IFNA1
